MNXR189175: Isomerization (C12:2), Mitochondrial

Reaction: (2-trans,6-cis)-dodeca-2,6-dienoyl-CoA = (3Z,6Z)-dodecadienoyl-CoA
Mass and charge balanced.
Compounds:
- (2-trans,6-cis)-dodeca-2,6-dienoyl-CoA (MNXM1104257; chebi:28387), C33H54N7O17P3S, charge 0, SMILES CCCCC/C=C\CC/C=C/C(=O)SCCNC(=O)CCNC(=O)[C@H](O)C(C)(C)COP(=O)(O)OP(=O)(O)OC[C@H]1O[C@@H](N2C=NC3=C2N=CN=C3N)[C@H](O)[C@@H]1OP(=O)(O)O
- (3Z,6Z)-dodecadienoyl-CoA (MNXM1106027; chebi:28002), C33H54N7O17P3S, charge 0, SMILES CCCCC/C=C\C/C=C\CC(=O)SCCNC(=O)CCNC(=O)[C@H](O)C(C)(C)COP(=O)(O)OP(=O)(O)OC[C@H]1O[C@@H](N2C=NC3=C2N=CN=C3N)[C@H](O)[C@@H]1OP(=O)(O)O
EC numbers: 5.3.3.8 (Delta(3)-Delta(2)-enoyl-CoA isomerase)

The same reaction in each source database:
- BiGG FAOXC122m (Isomerization (C12:2), Mitochondrial): 2,6-Dodecadienoyl Coenzyme A = 3,6-Dodecadienoyl Coenzyme A
- BiGG FAOXC122x (Isomerization (C12:2), Peroxisomal): 2,6-Dodecadienoyl Coenzyme A = 3,6-Dodecadienoyl Coenzyme A
- BiGG RE1573M (Dodecenoyl Coenzyme A Isomerase): Trans,Cis-Lauro-2,6-Dienoyl Coenzyme A = Cis,Cis-3,6-Dodecadienoyl Coenzyme A
- BiGG RE1573X (Dodecenoyl Coenzyme A Isomerase): Trans,Cis-Lauro-2,6-Dienoyl Coenzyme A = Cis,Cis-3,6-Dodecadienoyl Coenzyme A
- KEGG R04756 (cis,cis-3,6-dodecadienoyl-CoA delta3-cis-delta2-trans-isomerase): cis,cis-3,6-Dodecadienoyl-CoA <=> trans,cis-Lauro-2,6-dienoyl-CoA
- ModelSEED rxn03254 (cis,cis-3,6-Dodecadienoyl-CoA delta3-cis-delta2-trans-isomerase; R04756): cis,cis-3,6-Dodecadienoyl-CoA = trans,cis-Lauro-2,6-dienoyl-CoA
- VMH RE1573M: cis,cis-3,6-Dodecadienoyl-CoA => trans,cis-Lauro-2,6-dienoyl-CoA
- VMH RE1573X: cis,cis-3,6-Dodecadienoyl-CoA => trans,cis-Lauro-2,6-dienoyl-CoA
